Equation: (2E,6E)-farnesyl diphosphate = (2S,3R,6S,9S)-(-)-protoillud-7-ene + diphosphate
Participants:
- (2E,6E)-farnesyl diphosphate [2-trans,6-trans-farnesyl diphosphate(3−)]: CHEBI:175763; formula C15H25O7P2, charge -3; SMILES CC(C)=CCC/C(C)=C/CC/C(C)=C/COP(=O)([O-])OP(=O)([O-])[O-]
- (2S,3R,6S,9S)-(-)-protoillud-7-ene [(2S,3R,6S,9S)-(−)-protoillud-7-ene]: CHEBI:137530; formula C15H24, charge 0; SMILES CC1=C[C@@H]2CC(C)(C)C[C@@H]2[C@@]2(C)CC[C@@H]12
- diphosphate [diphosphate(3−)]: CHEBI:33019; formula HO7P2, charge -3; SMILES O=P([O-])([O-])OP(=O)([O-])O
Reaction SMILES (left to right): CC(C)=CCC/C(C)=C/CC/C(C)=C/COP(=O)([O-])OP(=O)([O-])[O-]>>[H][C@]12CC(C)(C)C[C@@]1([H])/C=C(/C)[C@]1([H])CC[C@]21C.O=P([O-])([O-])OP(=O)([O-])O
Status: approved, chemically balanced.

Enzymes curated in Swiss-Prot (6 proteins, 6 organisms):
- Acytostelium subglobosum (Slime mold): TPS1 (A0A385AJM2; physiological direction left-to-right; experimental; PMID:30254228)
- Cavenderia fasciculata (Slime mold) (Dictyostelium fasciculatum): TPS1 (F4Q7D4; physiological direction left-to-right; experimental; PMID:30254228)
- Dictyostelium discoideum (Social amoeba): TPS6 (Q54P86; physiological direction left-to-right; experimental; PMID:27862766)
- Dictyostelium purpureum (Slime mold): TPS1 (F0ZLU4; physiological direction left-to-right; experimental; PMID:30254228)
- Heterostelium pallidum (Cellular slime mold) (Polysphondylium pallidum): TPS18 (A0A385AJM4; physiological direction left-to-right; experimental; PMID:30254228)
- Tieghemostelium lacteum (Slime mold) (Dictyostelium lacteum): TPS1 (A0A151ZEA6; physiological direction left-to-right; experimental; PMID:30254228)

Literature: PMID:27790999, PMID:30254228, PMID:27862766

Enzyme classification: EC 4.2.3.160, (2S,3R,6S,9S)-(-)-protoillud-7-ene synthase
Gene Ontology function: GO:0061923 (2S,3R,6S,9S)-(-)-protoillud-7-ene synthase activity
Cross-references: MetaCyc RXN-18787; KEGG R11825
Rhea entry RHEA:53628.
